Ortholog: LysR family transcriptional regulator, cys regulon transcriptional activator
KEGG ortholog K13634
Symbol: cysB

Functional classification:
KEGG Orthology (KO) > Brite Hierarchies > Protein families: genetic information processing > Transcription factors
Transcription factors > Prokaryotic type > Helix-turn-helix > LysR family

Genes in model organisms:
Escherichia coli K-12 MG1655: cysB
Pseudomonas aeruginosa PAO1: cysB

Cross-references:
COG: COG0583

References:
Kertesz MA. Bacterial transporters for sulfate and organosulfur compounds. Res Microbiol 152:279-90 (2001) doi:10.1016/S0923-2508(01)01199-8
Lochowska A et al. Functional dissection of the LysR-type CysB transcriptional regulator. Regions important for DNA binding, inducer response, oligomerization, and positive control. J Biol Chem 276:2098-107 (2001) doi:10.1074/jbc.M007192200
